MNXR129928: reaction in the MetaNetX namespace

Reaction: SSKQ-N-(2,4-dinitrophenyl)ethylenediamine + 2-Aminobenzoyl-KGR = 2-Aminobenzoyl-KGRSSKQ-N-(2,4-dinitrophenyl)ethylenediamine + H2O
Not balanced or not checked.
EC numbers: 3.4.21

The same reaction in each source database:
- SABIO-RK 10663: H2O + 2-Aminobenzoyl-KGRSSKQ-N-(2,4-dinitrophenyl)ethylenediamine = SSKQ-N-(2,4-dinitrophenyl)ethylenediamine + 2-Aminobenzoyl-KGR
